Reaction: L-pyrrolysine:tRNA(Pyl) ligase (AMP-forming)
KEGG reaction R08578

Equation:
ATP + L-Pyrrolysine + tRNA(Pyl) <=> AMP + Diphosphate + L-Pyrrolysyl-tRNA(Pyl)

Compounds:
* ATP (C00002, C10H16N5O13P3)
* Diphosphate (C00013, H4P2O7)
* AMP (C00020, C10H14N5O7P)
* L-Pyrrolysine (C16138, C12H21N3O3)
* tRNA(Pyl) (C16139)
* L-Pyrrolysyl-tRNA(Pyl) (C17027, C22H36N3O12PR2(C5H8O6PR)n)

Substrate-product pairs:
* tRNA(Pyl) / L-Pyrrolysyl-tRNA(Pyl) (RC00055)
* L-Pyrrolysine / L-Pyrrolysyl-tRNA(Pyl) (RC00523)

Pathways:
* Aminoacyl-tRNA biosynthesis (map00970)

Enzymes:
* pyrrolysine---tRNAPyl ligase (EC 6.1.1.26)

Orthologs:
* pyrrolysyl-tRNA synthetase (pylS, K11627)

Cross-references:
* RHEA: 19280
